Chorismate biosynthesis in Methylorubrum extorquens (strain PA1) (Methylobacterium extorquens)

Class: Metabolic intermediate biosynthesis

Sub-pathway: chorismate from D-erythrose 4-phosphate and phosphoenolpyruvate
Step 7 of 7: Chorismate synthase, gene aroC (Mext_2990), UniProt A9W6U7, EC 4.2.3.5
  5-O-(1-carboxyvinyl)-3-phosphoshikimate = chorismate + phosphate [RHEA:21020]
  Cofactors: FMNH2
  Function: Catalyzes the anti-1,4-elimination of the C-3 phosphate and the C-6 proR hydrogen from 5-enolpyruvylshikimate-3-phosphate (EPSP) to yield chorismate, which is the branch point compound that serves as the starting substrate for the three terminal pathways of aromatic amino acid biosynthesis. This reaction introduces a second double bond into the aromatic ring system.
  Evidence for the pathway: by sequence model
